2-(Acetamidomethylene)-3-(hydroxymethyl)succinate (cpd02856) in ModelSEED biochemistry

formula C8H9NO6, charge -2, mass 215.0; SMILES CC(=O)N/C=C(\C(=O)[O-])C(CO)C(=O)[O-]; InChIKey BHXUWJPOOLFBAP-DJWKRKHSSA-L

Synonyms: 2-(Hydroxymethyl)-3-(acetamidomethylene)succinate; 2-(hydroxymethyl)-3-(acetamidomethylene)succinate; compound B

KEGG C04690; MetaCyc 2-HYDROXYMETHYL-3-ACETAMIDOMETHYLENE

Formed in:
- NADPH + O2 + 5-Pyridoxate => NADP + 2-(Acetamidomethylene)-3-(hydroxymethyl)succinate (rxn03139, EC 1.14.12.5, 1.14.13.241)
Consumed in:
- 2 H2O + H+ + 2-(Acetamidomethylene)-3-(hydroxymethyl)succinate => CO2 + NH3 + Acetate + 2-(Hydroxymethyl)-4-oxobutanoate (rxn03048, EC 3.5.1.66)